MID2 (SGD:S000004324)
GO-CAM causal activity model. Organism: Saccharomyces cerevisiae S288C.

Annotated activities:
- MID2 acts in IRE1-mediated unfolded protein response [mutant phenotype: PMID 18971375]
- MID2 acts causally upstream of or within positive regulation of cell integrity MAPK cascade [genetic interaction: PMID 12949174]
- MID2 acts in response to osmotic stress [genetic interaction: PMID 14871941]
- MID2 acts in response to acidic pH [mutant phenotype: PMID 16087742]
- MID2 acts in fungal-type cell wall organization [genetic interaction: PMID 10348843]
- MID2 acts in pexophagy [mutant phenotype: PMID 20385774]
- MID2 has protein binding; input APM4 [physical interaction: PMID 24460703]
- MID2 has transmembrane signaling receptor activity [mutant phenotype: PMID 10330137]
Other statements:
- MID2 (located in fungal-type vacuole) [high throughput direct assay: PMID 26928762]
- MID2 (located in mating projection tip) [high throughput direct assay: PMID 19053807]
- MID2 (located in plasma membrane) [direct assay: PMID 10348843]